Organism: Homo sapiens
Source: miRTarBase
Content: experimentally tested microRNA to target interactions; genes are those of the organism named

Weak evidence from HITS-CLIP, PMID 19536157 (2):
- GDF7 (growth differentiation factor 7)
- PTPRC (protein tyrosine phosphatase receptor type C)

Weak evidence from HITS-CLIP, PMID 21572407 (3):
RFK, RRP7A, ORAI2

Weak evidence from HITS-CLIP, PMID 22927820 (2):
ACOT9, GJD2

Weak evidence from HITS-CLIP, PMID 23313552 (5):
- RCC2 (regulator of chromosome condensation 2)
- SLC26A2 (solute carrier family 26 member 2)
- SSR2 (signal sequence receptor subunit 2)
- ATP5MC1 (ATP synthase membrane subunit c locus 1)
- CAMKK2 (calcium/calmodulin dependent protein kinase kinase 2)

Weak evidence from HITS-CLIP, PMID 23824327 (41):
ADAMTS4, ANKRD9, ATG10, C1orf50, C2orf15, CCR6, DCTN6, ELP2, FGD6, FSD2, GARIN1A, GNA12, GTF2H5, HYCC2, IKZF3, IL10RB, JPH2, KIAA0930, LRAT, LRRC2, MYCBP, NUBPL, OCIAD2, PRR23A, RABL3,
RUNDC1, SCN2B, SEMA7A, SKAP2, SLC25A16, SLC25A33, SLC35F6, SMPD1, THAP1, TIMM8A, UBE2V2, VSIG1, XKR6, ZNF429, ZNF440, ZNF573

Weak evidence from HITS-CLIP, PMID 24906430 (1):
ANG

Weak evidence from HITS-CLIP, PMID 27418678 (31):
PRELID2 LPIN1 DNAL1 PIGM ZNF426 CLDN19 ZC2HC1C CALCOCO2 OSTF1 NFKBIB HSPA4L FFAR2 ZNF431 EPB42 H2AC12 ANKS4B ELMOD1 CERS4 SWSAP1 POLR3A MAGT1 ZNF708 TECPR1 HOOK3 ATP5PB
RNF125 APOA1 RAB9A MCOLN2 GMEB1 PNPLA3

Weak evidence from PAR-CLIP, PMID 20371350 (3):
- DNAJB6 (DnaJ heat shock protein family (Hsp40) member B6)
- MYO1C (myosin IC)
- ZNF322P1 (zinc finger protein 322 pseudogene 1)

Weak evidence from PAR-CLIP, PMID 21572407 (5):
- ATXN1 (ataxin 1)
- H2BC21 (H2B clustered histone 21)
- LMNB2 (lamin B2)
- PXK (PX domain containing serine/threonine kinase like)
- ZBTB8A (zinc finger and BTB domain containing 8A)

Weak evidence from PAR-CLIP, PMID 22012620 (4):
CENPA, KY, TIMM29, ZNF485

Weak evidence from PAR-CLIP, PMID 22100165 (2):
- GALNTL6 (polypeptide N-acetylgalactosaminyltransferase like 6)
- VNN1 (vanin 1)

Weak evidence from PAR-CLIP, PMID 23446348 (3):
- HSPA6 (heat shock protein family A (Hsp70) member 6)
- GLUL (glutamate-ammonia ligase)
- CDK19 (cyclin dependent kinase 19)

Weak evidence from PAR-CLIP, PMID 23592263 (7):
- G6PC1 (glucose-6-phosphatase catalytic subunit 1)
- CDKL1 (cyclin dependent kinase like 1)
- MRPL52 (mitochondrial ribosomal protein L52)
- TNFSF14 (TNF superfamily member 14)
- ZNF384 (zinc finger protein 384)
- WSB1 (WD repeat and SOCS box containing 1)
- NUP133 (nucleoporin 133)

Weak evidence from PAR-CLIP, PMID 26701625 (6):
BSG, CAPNS1, CIAO1, IFITM3, SETD2, TMEM86B

Weak evidence from PAR-CLIP, PMID 27292025 (4):
- APOBEC4 (apolipoprotein B mRNA editing enzyme catalytic polypeptide like 4)
- DNAJB4 (DnaJ heat shock protein family (Hsp40) member B4)
- HEATR5A (HEAT repeat containing 5A)
- ZNF347 (zinc finger protein 347)

microRNA: hsa-miR-4309
